MNXR134914: 6-methyl-heptanoyl-ACP:malonyl-[acyl-carrier-protein] C-acyltransferase (decarboxylating)

Reaction: 8-methyl-3-oxo-nonanoyl-ACP + CO2 + ACP = Malonyl-acyl-carrierprotein- + 6-methyl-heptanoyl-ACP
Not balanced or not checked.
Compounds:
- 8-methyl-3-oxo-nonanoyl-ACP (MNXM10449; seedM:cpd11554)
- CO2 (MNXM13; chebi:16526), CO2, charge 0, SMILES O=C=O
- ACP (MNXM740696; seedM:cpd11493)
- Malonyl-acyl-carrierprotein- (MNXM731940; seedM:cpd11492)
- 6-methyl-heptanoyl-ACP (MNXM8194; seedM:cpd11553)
EC numbers: 2.3.1.0

The same reaction in each source database:
- ModelSEED rxn05417 (6-methyl-heptanoyl-ACP:malonyl-[acyl-carrier-protein] C-acyltransferase (decarboxylating)): Malonyl-acyl-carrierprotein- + 6-methyl-heptanoyl-ACP = CO2 + ACP + 8-methyl-3-oxo-nonanoyl-ACP
